Regulon: GcvA regulon
Organism: Shewanella sp MR-7
Source: RegPrecise 3
Regulator type: Transcription factor
Regulation mode: activator (repressor)
Size: 11 genes in 7 operons
Method: comparative genomics reconstruction; positions are relative to the first gene's start codon
Biological process: Glycine metabolism
Effector: Glycine
Regulator family: LysR
Regulator locus tag: Shewmr7_2795
Regulog: GcvA - Shewanellaceae

Regulated operons:
- SO3987. Site: ATTAGTATAACTAAT at -109 (score 5.6). Genes: SO3987 (Shewmr7_3370): hypothetical protein.
- SO3342. Sites: ATTAAATATTCTAAT at -99 (score 5.1); TTTAAATAATCTCAT at -77 (score 4.2). Genes: SO3342 (Shewmr7_1274): putative membrane protein.
- SO2753. Site: ATTAGCAAAACTAAT at -255 (score 5.2). Genes: SO2753 (Shewmr7_2445): Prolyl endopeptidase (EC 3.4.21.26).
- sdaA. Site: ATCAAAAAAACTAAT at -199 (score 4.4). Genes: sdaA (Shewmr7_1804): L-serine dehydratase 1 (EC 4.3.1.17).
- gcvT-gcvH-gcvP. Site: ATGAGAAAATCTAAT at -297 (score 5.5). Genes: gcvT (Shewmr7_0622): Aminomethyltransferase (glycine cleavage system T protein) (EC 2.1.2.10); gcvH (Shewmr7_0623): Glycine cleavage system H protein; gcvP (Shewmr7_0624): Glycine dehydrogenase [decarboxylating] (glycine cleavage system P protein) (EC 1.4.4.2).
- gcvA-SO1534. Site: ATTAGAAAAACTAAT at -38 (score 5.6). Genes: gcvA (Shewmr7_2795): Glycine cleavage system transcriptional activator GcvA; SO1534 (Shewmr7_2794): Predicted hydrolase of the alpha/beta-hydrolase fold.
- kbl-tdh. Site: ATTAGTTTTTATAAT at -148 (score 5). Genes: kbl (Shewmr7_3992): 2-amino-3-ketobutyrate coenzyme A ligase (EC 2.3.1.29); tdh (Shewmr7_3993): L-threonine 3-dehydrogenase (EC 1.1.1.103).
